Isoflurane
Papio, Comparative Toxicogenomics Database, MeSH D007530

Effects on cell and tissue processes:
- Isoflurane affects regulation of oxygen metabolic process, in Cerebral Cortex (PMID 1482736)
